tri-snRP complex
Organism: Homo sapiens
Source: HGNC, mainclass

Members (4):
1. RBM42, SART1, SNRNP27, USP39